# Moxaverine hydrochloride
KEGG drug D08238
Also called: Certonal (TN)

Properties
Formula: C20H21NO2. HCl
Exact mass: 343.1339
Mol weight: 343.84

Efficacy
Antispasmodic

Pathways of the targets
Calcium signaling pathway (hsa04020)
cAMP signaling pathway (hsa04024)

Classification
Anatomical Therapeutic Chemical (ATC) classification > A ALIMENTARY TRACT AND METABOLISM > A03 DRUGS FOR FUNCTIONAL GASTROINTESTINAL DISORDERS > A03A DRUGS FOR FUNCTIONAL GASTROINTESTINAL DISORDERS > A03AD Papaverine and derivatives > A03AD30 Moxaverine
Target-based classification of drugs > Enzymes > Hydrolases (EC3) > Phosphodiesterases > PDE

Comment
Papaverine derivative
ATC code: A03AD30
Chemical structure group: DG00045

Cross-references
CAS: 1163-37-7
PubChem: 96024926
LigandBox: D08238
NIKKAJI: J414.962I
